Glucose and lipid metabolism signaling pathway
Dietary arginine affects the insulin signaling pathway, glucose metabolism and lipogenesis in juvenile blunt snout bream Megalobrama amblycephala. Hualiang Liang, et al. Sci Rep. 2017;7:7864. PMC5554147, F6

Glucose and lipid metabolism signaling pathway. Optimal dietary arginine level (1.62%) elevated the relative expression of Glucokinase (GK); Glucose-6-phosphate dehydrogenase (G6PDH); Fatty acid synthase (FAS); Acetyl CoA carboxylase (ACC). High dietary arginine level (2.70%) increased the relative gene expressions of Phosphoenolpyruvate carboxykinase (PEPCK); Glucose 6-phosphatase (G6P) and Pyruvate kinase (PK); lowered Glucose transporter 2 (GLUT 2).
